Drug group: Pirlimycin
KEGG drug group DG01577

## Class
  Antibacterial
  DG01578  Lincosamide antibiotic

## Members
  D08391  Pirlimycin (INN)
  D05501  Pirlimycin hydrochloride (USAN); Pirlimycin hydrochloride hydrate (JAN)
